Organism: Danio rerio

Ligands in cell-cell communication lists:
dkk1b: listed by ConnectomeDB2025; inferred from the human pair; PMID 12050670
dkk2: listed by ConnectomeDB2025; inferred from the human pair; PMID 12527209, 23484855
dkk3b: listed by ConnectomeDB2025; inferred from the human pair; PMID 20370576
rspo1 (R-spondin-1): listed by ConnectomeDB2025; inferred from the human pair; PMID 17804805

Receptor: kremen1